ARHGEF40 (Rho guanine nucleotide exchange factor (GEF) 40)
Signalling relations curated in SPIKE. Organism: Homo sapiens.

Member of: ARHGEFs (family)